Regulon: Rex regulon
Organism: Leuconostoc mesenteroides subsp. mesenteroides ATCC 8293
Source: RegPrecise 3
Regulator type: Transcription factor
Regulation mode: repressor
Size: 5 genes in 5 operons
Method: comparative genomics reconstruction; positions are relative to the first gene's start codon
Biological process: Energy metabolism
Effector: NADH
Regulator family: Rex
Regulator locus tag: LEUM_1774
Regulog: Rex - Lactobacillaceae

Regulated operons:
- rex. Site: TTATGCAAAAGTTCACAA at -39 (score 4.9). Genes: rex (LEUM_1774): Redox-sensitive transcriptional regulator Rex.
- adhB1. Site: TTGTAAATAAGTTCACAT at -36 (score 5.2). Genes: adhB1 (LEUM_1919): Alcohol dehydrogenase (EC 1.1.1.1), Zn-dependent.
- adhE. Sites: ATGTGATTTATTATACAA at -156 (score 4.6); TTGTTAATAAATGAGCAA at -35 (score 4.7). Genes: adhE (LEUM_0146): Alcohol dehydrogenase (EC 1.1.1.1), Fe-dependent; Acetaldehyde dehydrogenase (EC 1.2.1.10).
- noxE. Site: TCGTGTTAAATATCACAA at -114 (score 4.6). Genes: noxE (LEUM_2067): NADH oxidase (EC 1.6.99.3).
- butA. Site: TTGTGAGGAAAAAAACAA at -17 (score 4.4). Genes: butA (LEUM_0145): 2,3-butanediol dehydrogenase, S-alcohol forming, (R)-acetoin-specific (EC 1.1.1.4).
